# NrdR regulon

Organism: Klebsiella pneumoniae subsp. pneumoniae MGH 78578
Source: RegPrecise 3
Regulator type: Transcription factor
Regulation mode: repressor
Size: 8 genes in 3 operons
Method: comparative genomics reconstruction; positions are relative to the first gene's start codon

Regulated operons:
- nrdA-nrdB-yfaE. Sites: ACTCACCATATAGCGT at -125 (score 3.7); CCCCTACATATAGTAT at -93 (score 5.8). Genes: nrdA (KPN_02642): Ribonucleotide reductase of class Ia (aerobic), alpha subunit (EC 1.17.4.1); nrdB (KPN_02643): Ribonucleotide reductase of class Ia (aerobic), beta subunit (EC 1.17.4.1); yfaE (KPN_02644): ferredoxin.
- nrdH-nrdI-nrdE-nrdF. Sites: ACGCTATATATTGAGT at -182 (score 4.6); TAACTACATCTAGTAT at -151 (score 5.4). Genes: nrdH (KPN_03004): Glutaredoxin-like protein NrdH, required for reduction of Ribonucleotide reductase class Ib; nrdI (KPN_03005): Ribonucleotide reductase stimulatory protein NrdI; nrdE (KPN_03006): Ribonucleotide reductase of class Ib (aerobic), alpha subunit (EC 1.17.4.1); nrdF (KPN_03007): Ribonucleotide reductase of class Ib (aerobic), beta subunit (EC 1.17.4.1).
- nrdD. Sites: TCACTACATATAGAAC at -207 (score 4.7); GCCCAACATATTGTAT at -176 (score 5). Genes: nrdD (KPN_04646): Ribonucleotide reductase of class III (anaerobic), large subunit (EC 1.17.4.2).

Biological process: Ribonucleotide reductases
Effector: Deoxyribonucleotides
Regulator family: NrdR
Regulator locus tag: KPN_00365
Regulog: NrdR - Enterobacteriales
